MRS1066
Type: synthetic organic

Targets:
1. A1 receptor [Adora1] (antagonist; pKi 4.4; rat; PMID 8691424)
2. A2A receptor [ADORA2A] (antagonist; pKi 4.5; human; PMID 8691424)